A compound

Properties
Formula: C20H30O3
Exact mass: 318.2195
Mol weight: 318.45

The compound described above: 16beta-Methyl-D-homo-17a-oxa-5alpha-androstane-3,17-dione
KEGG compound C14980

Cross-references
PubChem: 17395978
ChEBI: 79504
NIKKAJI: J2.791.431D
